Pathway: malonyl-CoA biosynthesis
Organism: Synechococcus elongatus (strain ATCC 33912 / PCC 7942 / FACHB-805) (Anacystis nidulans R2)

Class: Lipid metabolism

Sub-pathway: malonyl-CoA from acetyl-CoA
Step 1 of 1: Acetyl-coenzyme A carboxylase carboxyl transferase subunit alpha, gene accA (Synpcc7942_1595), UniProt Q54766, EC 2.1.3.15
  N(6)-carboxybiotinyl-L-lysyl-[protein] + acetyl-CoA = N(6)-biotinyl-L-lysyl-[protein] + malonyl-CoA [RHEA:54728]
  Location: Cytoplasm
  Evidence for the pathway: by sequence model
Step 1 of 1: Acetyl-coenzyme A carboxylase carboxyl transferase subunit beta, gene accD (Synpcc7942_1956), UniProt Q54776, EC 2.1.3.15
  N(6)-carboxybiotinyl-L-lysyl-[protein] + acetyl-CoA = N(6)-biotinyl-L-lysyl-[protein] + malonyl-CoA [RHEA:54728]
  Cofactors: Zn(2+)
  Location: Cytoplasm
  Function: Component of the acetyl coenzyme A carboxylase (ACC) complex. Biotin carboxylase (BC) catalyzes the carboxylation of biotin on its carrier protein (BCCP) and then the CO(2) group is transferred by the transcarboxylase to acetyl-CoA to form malonyl-CoA.
  Evidence for the pathway: by sequence model
